(E,E)-feruperate + reduced [NADPH--hemoprotein reductase] + O2 = (E,E)-piperate + oxidized [NADPH--hemoprotein reductase] + 2 H2O + H(+)
Rhea reaction RHEA:73555

Left side:
- (E,E)-feruperate: CHEBI:192832; formula C12H11O4, charge -1; SMILES COc1cc(/C=C/C=C/C(=O)[O-])ccc1O
- reduced [NADPH--hemoprotein reductase]: GENERIC:11964; reactive part FMNH2 (CHEBI:57618)
- O2 [dioxygen]: CHEBI:15379; formula O2, charge 0; SMILES O=O
Right side:
- (E,E)-piperate: CHEBI:192831; formula C12H9O4, charge -1; SMILES O=C([O-])/C=C/C=C/c1ccc2c(c1)OCO2
- oxidized [NADPH--hemoprotein reductase]: GENERIC:11965; reactive part FMN (CHEBI:58210)
- H(+) [hydron]: CHEBI:15378; formula H, charge 1; SMILES [H+]
- 2 x H2O [water]: CHEBI:15377; formula H2O, charge 0; SMILES O
Reaction SMILES (left to right): COC1=C(O)C=CC(/C=C/C=C/C(=O)[O-])=C1.CC1=C(C)C=C2C(=C1)NC1=C(NC(=O)NC1=O)N2C[C@H](O)[C@H](O)[C@H](O)COP(=O)([O-])[O-].O=O>>O=C([O-])/C=C/C=C/C1=CC2=C(C=C1)OCO2.CC1=C(C)C=C2C(=C1)/N=C1/C(=O)[N-]C(=O)N=C1N2C[C@H](O)[C@H](O)[C@H](O)COP(=O)([O-])[O-].[H]O[H].[H]O[H].[H+]
Status: approved, chemically balanced.

Enzymes curated in Swiss-Prot (1 proteins, 1 organisms):
- Piper nigrum (Black pepper): CYP719A37, Piperic acid synthase CYP719A37 (A0A7T9QPT0; physiological direction left-to-right; experimental; PMID:33435446)

Literature: PMID:33435446
